Pathway figure: Terpenoid biosynthesis in M
Paper: Response induced in Mycoplasma gallisepticum under heat shock might be relevant to infection process. Ivan Butenko, et al. Sci Rep. 2017;7:11330. PMC5595898, F6
Text mining of the figure suggests these Homo sapiens genes: MVK, MVD, FDPS, GGPS1
Text mining of the figure suggests these Mus musculus genes: Mvk, Mvd, Fdps, Ggps1

Caption: Terpenoid biosynthesis in M. gallisepticum. Biochemical reactions of terpenoids biosynthesis annotated for M. gallisepticum S6 indicated in violet. Metabolites involved in this pathway are shown as circles; enzymes are shown as diamonds; Metabolites and proteins that demonstrated increased level under heat shock marked in green, decreased level – in red.
